Pathway figure: The upper consensus metabolic pathway of PAHs, with naphthalene as an example (a), and other aromatic hydrocarbons, with x-benzene as an example (b)
Paper: pahE, a Functional Marker Gene for Polycyclic Aromatic Hydrocarbon-Degrading Bacteria. Chengyue Liang, et al. Appl Environ Microbiol. 2019 Feb 1;85(3):e02399-18. PMC6344622, F1
Possible Homo sapiens genes, matched automatically to the figure's text: RHOA, RHOB, RHOC, GLI3, PCBD1, AHSG

Caption: The upper consensus metabolic pathway of PAHs, with naphthalene as an example (a), and other aromatic hydrocarbons, with x-benzene as an example (b). Chemicals are I, cis-1,2-dihydroxy-1,2-dihydronaphthalene; II, 1,2-dihydroxynaphthalene; III, 2-hydroxy-4-(2′-oxo-3,5-cyclohexadienyl)-buta-2,4-dienoate; IV, trans-o-hydroxybenzylidenepyruvate; V, salicylaldehyde; VI, pyruvate; VII, salicylate; (1), x-benzene; (2), cis-5,6-dihydroxy-5,6-dihydro-1-x-benzene; (3), 5,6-dihydroxy-1-x-benzene; (4), 2-hydroxyl-6-oxo-6-x-2,4-diadienic acid. Enzymes are PahA, naphthalene dioxygenase; PahB, cis-1,2-dihydroxy-1,2-dihydronaphthalene dehydrogenase; PahC, 1,2-dihydroxynaphthalene dioxygenase; PahD, 2-hydroxychromene-2-carboxylate isomerase; PahE, trans-o-hydroxy- benzylidene pyruvate hydratase-aldolase; PahF, salicylaldehyde dehydrogenase; ArhA, aromatic hydrocarbon ring-hydroxylating dioxygenase; ArhB, aromatic hydrocarbon dihydrodiol dehydrogenase; ArhC, aromatic hydrocarbon extradiol dioxygenase. Red dotted circle, activated aromatic ring; red dotted box, the reaction catalyzed by PahE; black dotted box, x-benzene as an example.
